Pathway figure: Model predictions of the central metabolism inferred from Izimaplasma genomes
Paper: Phylogenomic analysis of Candidatus ‘Izimaplasma' species: free-living representatives from a Tenericutes clade found in methane seeps. Connor T Skennerton, et al. ISME J. 2016 Nov;10(11):2679-2692. PMC5113845, F3

Caption: Model predictions of the central metabolism inferred from Izimaplasma genomes. Both genomes illustrate the potential for metabolizing a variety of simple sugar compounds that feed into the Embden–Meyerhof–Parnas glycolysis pathway (symbolized by black circles). Reducing equivalents (NADH) generated through glycolysis can be oxidized either by the conversion of acetate to ethanol, using a membrane-bound, sodium-pumping NADH:Ferredoxin oxidoreductase (RNF complex) or by a proton-pumping NADH:Quinone oxidoreductase (complex I). Both complex I and the cytochrome bd oxidase interact with the quinone pool, however no quinone synthesis genes were identified in the genome. Two types of hydrogenases act in catabolism to regenerate oxidized ferredoxin, or in anabolism to regenerate NADPH used during lipid and nucleotide synthesis. Izimaplasma sp. HR2 contains a protein microcompartment that links the degradation of DNA or RNA to the production of acetyl-CoA and intermediates of glycolysis. 2DR5P, 2-deoxy-d-ribose 5-phosphate; DHAP, dihydroxyacetone phosphate.
